MNXR167139: cobalt-factor III methyltransferase

Reaction: S-adenosyl-L-homocysteine (MNXM1102167) + A (MNXM35) + Co-precorrin-4 (MNXM732833) = Cobalt-factor III (MNXM1104930) + AH2 (MNXM1105763) + S-adenosyl-L-methionine (MNXM1363767)
Not balanced or not checked.
EC numbers: 2.1.1.272 (cobalt-factor III methyltransferase)

The same reaction in each source database:
- Rhea 36155: Co(II)-factor III + AH2 + S-adenosyl-L-methionine = Co-precorrin-4 + A + S-adenosyl-L-homocysteine
